aryl-acylamidase
Rhea reaction RHEA:20297

Enzyme classification: EC 3.5.1.13, aryl-acylamidase
Equation: an anilide + H2O = aniline + a carboxylate + H(+)
Left side:
- an anilide [anilide]: CHEBI:13248; formula C7H6NOR, charge 0; SMILES [1*]C(=O)Nc1ccccc1
- H2O [water]: CHEBI:15377; formula H2O, charge 0; SMILES O
Right side:
- aniline: CHEBI:17296; formula C6H7N, charge 0; SMILES Nc1ccccc1
- a carboxylate [carboxylic acid anion]: CHEBI:29067; formula CO2R, charge -1; SMILES [1*]C(=O)[O-]
- H(+) [hydron]: CHEBI:15378; formula H, charge 1; SMILES [H+]
Reaction SMILES (left to right): [1*]C(=O)NC1=CC=CC=C1.[H]O[H]>>NC1=CC=CC=C1.[1*]C(=O)[O-].[H+]
Status: approved, chemically balanced.
Gene Ontology function: GO:0047680 aryl-acylamidase activity
Cross-references: MetaCyc ARYL-ACYLAMIDASE-RXN; KEGG R01862

Enzymes curated in Swiss-Prot (2 proteins, 2 organisms):
- Rhodococcus erythropolis (Arthrobacter picolinophilus): aam, Acylamidase (K9NBS6; experimental; PMID:21073421)
- Nocardia globerula: Aryl acylamidase (P80008)

Literature: PMID:2065673, PMID:14427286
